Itfg1 (MGI:MGI:106419)
Organism: Mus musculus
Type: Gene Ontology causal activity model

Annotated activities:
- Itfg1 has no recorded biological process [GO_REF:0000015]
- Itfg1 has protein binding; input Bmyc [PMID 11591653]